UMPS homodimer
Homo sapiens, CORUM

UMP synthase (UMPS) catalyzes the last two steps of de novo pyrimidine nucleotide synthesis and is a potential cancer drug target. UMPS can be observed in two structurally distinct states, an enzymatically active dimeric form and a nonactive multimeric form.

Functions: 'de novo' pyrimidine nucleobase biosynthetic process
Drugs: Using enzyme activity experiments in CEM tumor cell cultures, it was shown that oteracil (oxonate) inhibits the activity of the uridine 5'-monophosphate synthase (PMID: 22730407).
Cell line: in vitro
Purification: affinity chromatography technology; electron microscopy; molecular sieving; ion exchange chromatography
Reference: PMID 36708921

Subunits (1):
- UMPS (uridine monophosphate synthetase): Uridine 5'-monophosphate synthase; 2 copies
